A human gene variant entry

[Variations]
mutation Y394S; ClinVar: 355008; dbSNP: rs142287570
mutation Q251E; ClinVar: 375590; dbSNP: rs1057519581

[Networks]
CaSR-PTH signaling (nt06318)

[Diseases]
Primary hyperparathyroidism (H00246)

The variant described above: GCM2 activating mutation
KEGG variant 9247v2, Homo sapiens
Type: Gain of function
Gene: GCM2  glial cells missing transcription factor 2

[References]
Guan B et al. GCM2-Activating Mutations in Familial Isolated Hyperparathyroidism. Am J Hum Genet 99:1034-1044 (2016) PMID:27745835
El Lakis M et al. Familial isolated primary hyperparathyroidism associated with germline GCM2 mutations is more aggressive and has a lesser rate of biochemical cure. Surgery 163:31-34 (2018) doi:10.1016/j.surg.2017.04.027
